Automatic matches of the figure's words to Homo sapiens gene names (unchecked): FAS, BTN3A1, MICB, MICA, CD86, CD40, CD83, CXCL13

Caption: Anti-tumor functions of γδ T cells. (A) γδ T cells can recognize tumor cells through interaction with (i) TCR ligands, such as phosphoantigens (P-Ags), F1-ATPase, BTN3A1, EPCR, …, and (ii) innate receptor ligands, such as ULBP, MICA/B, and nectin-like 5. Following sensing of tumor antigens or stress signals, γδ T cells are activated and can kill tumor cells through cytotoxic mechanisms that rely on the perforin/granzyme pathway, the death receptor pathway in response to TRAIL or Fas-L expression, and ADCC in the presence of tumor-specific antibodies. (B) γδ T cell activation leads to TNF-α and IFN-γ production and CD40-L expression that promote DC maturation and T cell differentiation into Th1 cells. IL-17-producing γδ Th17 cells favor Th17 effector cell development. Th1 and Th17 effector T cells display anti-tumor functions to control tumor development. (C) Through a trogocytosis mechanism, activated γδ T cells can capture and express CD1d molecules and then promote iNKT cell activation. Activated γδ T cells can also display APC functions (MHC I and II, CD40, CD83, and CD86 expression) and activate both naive and effector T cells with cytotoxic activity against tumor cells. (D) Activated γδ T cells can provide a co-stimulatory signal to NK cells through CD137L expression to promote their anti-tumor activity. (E) In the presence of specific signals, activated γδ T cells can display a Tfh profile (i.e., IL-4, IL-10, and CXCL13 production and CD40-L expression) to help B cell antibody production. Although not yet demonstrated, production of antibodies against specific tumor antigens could be involved in the humoral anti-tumor response.
Paper: Plasticity of γδ T Cells: Impact on the Anti-Tumor Response. Virginie Lafont, et al. Front Immunol. 2014;5:622. PMC4259167, F1
Pathway figure: Anti-tumor functions of GD T cells
